(25S)-26-adamantyl-25-hydroxy-2-methylene-22,23-didehydro-19,27-dinor-20-epi-vitamin D3
Homo sapiens, Comparative Toxicogenomics Database, MeSH C520041

Interactions in context:
- (25S)-26-adamantyl-25-hydroxy-2-methylene-22,23-didehydro-19,27-dinor-20-epi-vitamin D3 inhibits the reaction [Calcitriol promotes the reaction [Benzo(a)pyrene results in increased expression of CYP1A1 mRNA]] (PMID 22837390)
